# RPL12
Type: protein
Organism: Homo sapiens
Identifier: P30050
Protein name: Large ribosomal subunit protein uL11

Curated causal relations that act on it:
- CDK2 (Cyclin-dependent kinase 2) acts, with unknown effect, on RPL12 by phosphorylation at Ser38 (KIGPLGLsPKKVGDD).
  Evidence (PMID 18847512; Homo sapiens): Finally, we selected one novel substrate, the ribosomal protein rl12, for further study: site-directed mutagenesis and phosphopeptide mapping confirmed that cdk2 phosphorylates rl12 in vitro and in vivo on the same site determined by our methods.